Inhibition of T cell receptor signaling by LAG3 following binding to MHC class II and ubiquitination by CBL (Human).
Organism: Homo sapiens
Type: Gene Ontology causal activity model
Gene products: CBL, CD247, CD3D, CD3E, CD3G, CD4, LAG3, LCK, TRAC, TRB, ZAP70

Activities:
1. receptor ligand activity, enabled by MHC class II protein complex [PMID 40101708, PMID 40592325]
   input: LAG3 [PMID 40101708]
   occurs in: plasma membrane (part of professional antigen presenting cell) [PMID 18305173]
   part of: negative regulation of T cell activation [PMID 40101708]
   provides input for step 2 (CBL ubiquitin protein ligase activity) [PMID 21502329]

2. ubiquitin protein ligase activity, enabled by CBL [PMID 40101708]
   input: LAG3 [PMID 40101708]
   occurs in: plasma membrane (part of CD4-positive, alpha-beta T cell) [PMID 40101708]
   part of: protein K63-linked ubiquitination (part of protein stabilization (part of negative regulation of T cell receptor signaling pathway)) [PMID 40101708]
   directly positively regulates (+) step 3 (LAG3 transmembrane signaling receptor activity) [PMID 40101708]

3. transmembrane signaling receptor activity, enabled by LAG3 [PMID 40101708, PMID 40592325]
   input: CD3E [PMID 40592325]
   occurs in: plasma membrane (part of CD4-positive, alpha-beta T cell) [PMID 35761082]
   part of: negative regulation of T cell receptor signaling pathway (part of negative regulation of T cell activation) [PMID 40101708, PMID 40592325]
   directly negatively regulates (-) step 8 (CD3E protein-macromolecule adaptor activity) [PMID 40101708, PMID 40592325]

4. peptide antigen binding, enabled by MHC class II protein complex [PMID 21502329]
   occurs in: plasma membrane (part of professional antigen presenting cell) [PMID 18305173]
   part of: antigen processing and presentation of exogenous peptide antigen via MHC class II [PMID 32341563]
   directly positively regulates (+) step 5 (alpha-beta T cell receptor complex MHC class II receptor activity) [PMID 21502329]

5. MHC class II receptor activity, enabled by alpha-beta T cell receptor complex (made of CD247, CD3D, CD3E, CD3G, TRAC, TRB) [PMID 1323144]
   occurs in: plasma membrane (part of T cell) [PMID 11390434]
   part of: T cell receptor signaling pathway [PMID 1323144]
   directly positively regulates (+) step 6 (CD4 coreceptor activity) [PMID 1323144]

6. coreceptor activity, enabled by CD4 [PMID 2823150]
   input: LCK [PMID 12517957]
   occurs in: plasma membrane (part of CD4-positive, alpha-beta T cell) [PMID 19333378, PMID 2823150]
   part of: T cell receptor signaling pathway [PMID 2823150]
   directly positively regulates (+) step 7 (LCK protein tyrosine kinase activity) [PMID 2823150]

7. protein tyrosine kinase activity, enabled by LCK [PMID 2470098]
   input: CD3E [PMID 2470098]
   occurs in: plasma membrane (part of CD4-positive, alpha-beta T cell) [PMID 12218089]
   part of: T cell receptor signaling pathway [PMID 2470098]
   directly positively regulates (+) step 8 (CD3E protein-macromolecule adaptor activity) [PMID 2470098]

8. protein-macromolecule adaptor activity, enabled by CD3E [PMID 40592325]
   input: ZAP70 [PMID 40592325]
   occurs in: plasma membrane (part of CD4-positive, alpha-beta T cell) [PMID 38614099]
   part of: T cell receptor signaling pathway [PMID 11368773, PMID 38614099]
   directly positively regulates (+) step 9 (ZAP70 non-membrane spanning protein tyrosine kinase activity) [GO_REF:0000024]

9. non-membrane spanning protein tyrosine kinase activity, enabled by ZAP70 [PMID 12447358]
   occurs in: plasma membrane (part of CD4-positive, alpha-beta T cell) [PMID 9813084]
   part of: T cell receptor signaling pathway [PMID 11368773, PMID 25907557]